Pyruvate Metabolism in an unnamed organism
Subsystem of Thomas2014 - The effect of aspirin resistance on platelet metabolism (constraint-based modelling) (BioModels MODEL1401290000), a genome-scale metabolic model of an unnamed organism. It holds 17 reactions and 19 genes.

- Nicotinamide adenine dinucleotide mitochondria + L-Malate mitochondria -> CO2 mitochondria + Nicotinamide adenine dinucleotide - reduced mitochondria + Pyruvate mitochondria in the mitochondrion. malic enzyme (NAD), mitochondrial (EC 1.1.1.38, 1.1.1.39), encoded by 4200.
- L-Malate mitochondria + Nicotinamide adenine dinucleotide phosphate mitochondria -> Nicotinamide adenine dinucleotide phosphate - reduced mitochondria + CO2 mitochondria + Pyruvate mitochondria in the mitochondrion. malic enzyme (NADP), mitochondrial (EC 1.1.1.40), encoded by 4200.
- Dihydroxyacetone phosphate cytosol -> Phosphate cytosol + Methylglyoxal cytosol in the cytosol. methylglyoxal synthase (EC 4.2.3.3), no gene assigned.
- Nicotinamide adenine dinucleotide phosphate - reduced cytosol + Methylglyoxal cytosol + H+ cytosol -> Acetol cytosol + Nicotinamide adenine dinucleotide phosphate cytosol in the cytosol. aldose reductase (methylglyoxal) (EC 1.1.1, 1.1.1.-), encoded by 10327 or 8574 or 231.
- Nicotinamide adenine dinucleotide phosphate - reduced cytosol + Acetol cytosol + H+ cytosol -> Nicotinamide adenine dinucleotide phosphate cytosol + (S)-Propane-1,2-diol cytosol in the cytosol. aldose reductase (acetol), encoded by 231 or 8574 or 10327.
- Nicotinamide adenine dinucleotide cytosol + (S)-Propane-1,2-diol cytosol -> H+ cytosol + Nicotinamide adenine dinucleotide - reduced cytosol + L-Lactaldehyde cytosol in the cytosol. alcohol dehydrogenase (L-1,2-propanediol), encoded by (126 and 124) or (125 and 124) or (125 and 126) or 284273 or 131 or 130 or 128 or 125 or 126 or 127 or 124 or 137872.
- Nicotinamide adenine dinucleotide cytosol + (R)-Propane-1,2-diol cytosol <-> D-Lactaldehyde cytosol + H+ cytosol + Nicotinamide adenine dinucleotide - reduced cytosol in the cytosol. alcohol dehydrogenase (D-1,2-propanediol) (EC 1.1.1.77), encoded by (126 and 124) or (125 and 124) or (125 and 126) or 284273 or 131 or 130 or 128 or 125 or 126 or 127 or 124 or 137872.
- Nicotinamide adenine dinucleotide phosphate - reduced cytosol + H+ cytosol + Methylglyoxal cytosol -> Nicotinamide adenine dinucleotide phosphate cytosol + D-Lactaldehyde cytosol in the cytosol. D-Lactaldehyde:NADP+ 1-oxidoreductase, encoded by 10327 or 8574 or 231.
- D-Lactaldehyde cytosol + Nicotinamide adenine dinucleotide cytosol + H2O cytosol -> D-Lactate cytosol + 2 H+ cytosol + Nicotinamide adenine dinucleotide - reduced cytosol in the cytosol. lactaldehyde dehydrogenase (EC 1.2.1.23, 1.2.1.3), encoded by 224 or 216 or 223.
- H+ cytosol + Nicotinamide adenine dinucleotide - reduced cytosol + Methylglyoxal cytosol -> D-Lactaldehyde cytosol + Nicotinamide adenine dinucleotide cytosol in the cytosol. D-Lactaldehyde:NAD+ 1-oxidoreductase (EC 1.1.1.78, 1.1.1.79), encoded by 8574.
- D-Lactaldehyde cytosol + H+ cytosol + Nicotinamide adenine dinucleotide - reduced cytosol <-> Nicotinamide adenine dinucleotide cytosol + (R)-Propane-1,2-diol cytosol in the cytosol. Propane-1,2-diol:NAD+ 1-oxidoreductase, encoded by 8574.
- Nicotinamide adenine dinucleotide phosphate - reduced cytosol + D-Lactaldehyde cytosol + H+ cytosol -> Nicotinamide adenine dinucleotide phosphate cytosol + (R)-Propane-1,2-diol cytosol in the cytosol. Propane-1,2-diol:NADP+ 1-oxidoreductase (EC 1.1.1), encoded by 10327 or 8574 or 231.
- Nicotinamide adenine dinucleotide cytosol + D-Lactate cytosol <-> Pyruvate cytosol + H+ cytosol + Nicotinamide adenine dinucleotide - reduced cytosol in the cytosol. D-lactate dehydrogenase (EC 1.1.1.28), encoded by 197257.
- L-Lactaldehyde cytosol + H2O cytosol + Nicotinamide adenine dinucleotide cytosol -> 2 H+ cytosol + L-Lactate cytosol + Nicotinamide adenine dinucleotide - reduced cytosol in the cytosol. lactaldehyde dehydrogenase (EC 1.2.1.22), encoded by 224 or 216 or 223.
- Methylglyoxal cytosol + Reduced glutathione cytosol -> (R)-S-Lactoylglutathione cytosol in the cytosol. lactoylglutathione lyase (EC 4.4.1.5), encoded by 2739.
- H2O cytosol + (R)-S-Lactoylglutathione cytosol -> Reduced glutathione cytosol + D-Lactate cytosol + H+ cytosol in the cytosol. hydroxyacylglutathione hydrolase (EC 3.1.2.6), encoded by 3029.
- Glyceraldehyde 3-phosphate cytosol -> Phosphate cytosol + Methylglyoxal cytosol in the cytosol. methyglyoxylate synthase 2 (from g3p), no gene assigned.

Genes: 126, 124, 125, 284273, 131, 130, 128, 127, 137872, 10327, 8574, 231, 3029, 224, 216, 223, 197257, 2739, 4200